TCR signaling in naïve CD4+ T cells
Signed pathway graph from NCI-PID. Organism: Homo sapiens.

- GTP activates or gives rise to (+) RAP1A/GTP; GDP; RAS family/GTP
- PTPRC activates or gives rise to (+) LCK; FYN
- RAP1A/GDP activates or gives rise to (+) GDP; RAP1A/GTP
- RAS family/GDP activates or gives rise to (+) GDP; RAS family/GTP
- PTEN activates or gives rise to (+) PI-4-5-P2
- SHIP activates or gives rise to (+) PI-3-4-P2
- TCR/CD3/MHC II/CD4 is a complex of CD4, peptide/MHC II, Monovalent TCR/CD3
- TCR/CD3/MHC II/CD4 activates or gives rise to (+) SHP2
- SHP2 inhibits (-) FYB; VAV1
- B7 family/CD28 is a complex of B7 family, CD28
- B7 family/CD28 activates or gives rise to (+) ITK; B7 family/CD28; PI3K Class IA; GAB2
- GAB2 inhibits (-) IKBKG; RAS family/GTP
- GAB2/PI3K Class IA/SHP2 is a complex of SHP2, PI3K Class IA, GAB2
- TCR/CD3/MHC II/CD4/LCK/ZAP-70 is a complex of B7 family/CD28, ZAP70, TCR/CD3/MHC II/CD4/LCK
- TCR/CD3/MHC II/CD4/LCK/ZAP-70 activates or gives rise to (+) GRAP2/SLP76; LAT; DBNL; CBL; SHC1; VAV1
- GRB2/SOS1/SHC is a complex of GRB2/SOS1, SHC1
- GRB2/SOS1/SHC activates or gives rise to (+) RAS family/GTP
- TCR/CD3/MHC II/CD4/LCK/ZAP-70/CBL/SLAP-2/Ubiquitin is a complex of SLA2, CBL, TCR/CD3/MHC II/CD4/LCK/ZAP-70
- TCR/CD3/MHC II/CD4/LCK/ZAP-70/CBL/SLAP-2/Ubiquitin promotes (+) proteasomal ubiquitin-dependent protein catabolic process (process)
- GRAP2/SLP76 activates or gives rise to (+) GRAP2/SLP76
- TCR/CD3/MHC II/CD4/LCK is a complex of B7 family/CD28, LCK, TCR/CD3/MHC II/CD4
- TCR/CD3/MHC II/CD4/LCK activates or gives rise to (+) B7 family/CD28; PRKCQ; PTPN6; ITK
- ITK activates or gives rise to (+) LAT
- LAT/GRAP2/SLP76 is a complex of GRAP2/SLP76, LAT
- LAT/GRAP2/SLP76/HPK1 is a complex of TCR/CD3/MHC II/CD4/LCK/ZAP-70, LAT/GRAP2/SLP76, MAP4K1
- PTPN6 activates or gives rise to (+) TCR/CD3/MHC II/CD4/LCK/ZAP-70/3BP2; FYN; LCK
- TCR/CD3/MHC II/CD4/LCK/ZAP-70/3BP2 is a complex of SH3BP2, TCR/CD3/MHC II/CD4/LCK/ZAP-70
- TCR/CD3/MHC II/CD4/LCK/ZAP-70/3BP2 activates or gives rise to (+) TCR/CD3/MHC II/CD4/LCK/ZAP-70/3BP2; Ca2+
- TCR/CD3/MHC II/CD4/LCK/CBL/Ubiquitin is a complex of CBL, TCR/CD3/MHC II/CD4/LCK
- TCR/CD3/MHC II/CD4/LCK/CBL/Ubiquitin promotes (+) proteasomal ubiquitin-dependent protein catabolic process (process)
- PRKCQ activates or gives rise to (+) RASGRP1
- PKC theta/FLNA is a complex of FLNA, PRKCQ
- PKC theta/FLNA activates or gives rise to (+) IKK complex; Ca2+
- PKC theta/SPAK is a complex of B7 family/CD28, PRKCQ, SPAK
- LAT/GRAP2/SLP76/VAV1 is a complex of LAT/GRAP2/SLP76, VAV1
- LAT/GRAP2/SLP76/VAV1/ITK is a complex of ITK, LAT/GRAP2/SLP76/VAV1
- LAT/GRAP2/SLP76/VAV1/ITK/PLCgamma1 is a complex of LAT/GRAP2/SLP76/VAV1/ITK, PLCG1
- LAT/GRAP2/SLP76/VAV1/ITK/PLCgamma1 activates or gives rise to (+) DAG
- LAT/GRAP2/SLP76/VAV1/ITK/PLCgamma1/CBL is a complex of CBL, LAT/GRAP2/SLP76/VAV1/ITK/PLCgamma1
- LAT/GRAP2/SLP76/VAV1/ITK/PLCgamma1/CBL inhibits (-) DAG
- LAT/GRAP2/SLP76/VAV1/NCK1 is a complex of NCK1, LAT/GRAP2/SLP76/VAV1
- LAT/GRAP2/SLP76/VAV1/NCK1 activates or gives rise to (+) WAS
- CDC42/GTP/WASP is a complex of LAT/GRAP2/SLP76/VAV1/NCK1, GTP, WAS, CDC42/GDP
- CDC42/GTP/WASP promotes (+) actin polymerization or depolymerization (process)
- LAT/GRAP2/SLP76/VAV1/PI3K Class IA is a complex of TCR/CD3/MHC II/CD4/LCK, PI3K Class IA, LAT/GRAP2/SLP76/VAV1
- LAT/GRAP2/SLP76/VAV1/PI3K Class IA activates or gives rise to (+) PI-3-4-5-P3
- DAG activates or gives rise to (+) PRKCQ; PRKCE; RASGRP2; RASGRP1; PRKCB; PRKCA
- PRKCA activates or gives rise to (+) IKK complex
- PRKCB activates or gives rise to (+) IKK complex
- RASGRP1 activates or gives rise to (+) GDP
- GDP is released or formed from GTP, WAS, CDC42/GDP
- PRKCE activates or gives rise to (+) IKK complex
- PI-3-4-5-P3 activates or gives rise to (+) AKT1; PI-4-5-P2; PI-3-4-P2; PDPK1
- PDPK1 activates or gives rise to (+) AKT1
- COT/AKT1 is a complex of AKT1, MAP3K8
- COT/AKT1 activates or gives rise to (+) NIK
- PDK1/CARD11/BCL10/MALT1 is a complex of MALT1, BCL10, CARD11, PDPK1
- PDK1/CARD11/BCL10/MALT1/TRAF6 is a complex of TRAF6, PDK1/CARD11/BCL10/MALT1
- PDK1/CARD11/BCL10/MALT1/TRAF6 activates or gives rise to (+) IKBKG
- PDK1/PKC theta is a complex of PRKCQ, PDPK1
- PDK1/PKC theta activates or gives rise to (+) IKK complex
- PI-4-5-P2 activates or gives rise to (+) IP3; DAG; PI-3-4-5-P3
- IP3 activates or gives rise to (+) Ca2+
- FYN activates or gives rise to (+) VAV1
- TCR/CD3/MHC II/CD4/Fyn is a complex of FYN, TCR/CD3/MHC II/CD4
- TCR/CD3/MHC II/CD4/Fyn activates or gives rise to (+) FYB
- LAT/GRAP2/SLP76/ADAP is a complex of FYB, LAT/GRAP2/SLP76
- LAT/GRAP2/SLP76/ADAP promotes (+) integrin-mediated signaling pathway (process)
- VAV1/CBL/Ubiquitin is a complex of CBL, VAV1
- VAV1/CBL/Ubiquitin promotes (+) proteasomal ubiquitin-dependent protein catabolic process (process)
- CSK is released or formed from CSK/PAG1
- CSK/PAG1 is a complex of PAG1, CSK
- CSK/PAG1 activates or gives rise to (+) LCK; FYN
- PAG1 is released or formed from TCR/CD3/MHC II/CD4/LCK/ZAP-70, CSK/PAG1
- ORAI1 activates or gives rise to (+) Ca2+
- Ca2+ activates or gives rise to (+) RASGRP2
- Ca2+ inhibits (-) STIM1; TRPV6
- TRPV6 activates or gives rise to (+) Ca2+
- STIM1 activates or gives rise to (+) ORAI1
- RASGRP2 activates or gives rise to (+) RAP1A/GTP
- RAP1A/GTP/RAPL is a complex of RASSF5, RAP1A/GTP
- RAP1A/GTP/RAPL promotes (+) integrin-mediated signaling pathway (process)

Genes (52): AKT1, BCL10, CARD11, CBL, CD28, CD4, CDC42, CSK, DBNL, FLNA, FYB1, FYN, GAB2, GRAP2, GRB2, IKBKG, INPP5D, ITK, LAT, LCK, MALT1, MAP3K8, MAP4K1, NCK1, ORAI1, PAG1, PDK1, PDPK1, PLCG1, PRKCA, PRKCB, PRKCE, PRKCQ, PTEN, PTPN11, PTPN6, PTPRC, RAP1A, RASGRP1, RASGRP2, RASSF5, SH3BP2, SHC1, SLA2, SOS1, STIM1, STK39, TRAF6, TRPV6, VAV1, WAS, ZAP70